Gene cluster studied by experiment.
Organism: Bifidobacterium breve
Genome: CP006712.1, 1904821-1922254
Loci: B7017_1838-B7017-1850
Evidence: gene deletion mutant and growth assay, RT-PCR
PMID: 24581150

Genes in order:

B7017_1838, 1-309 (-): 30S ribosomal protein S10
B7017_1839, 812-1531 (+): Alpha-acetolactate decarboxylase
B7017_1840, 1955-2782 (+): putative membrane spanning protein
B7017_1841, 2983-5706 (-): Aldehyde-alcohol dehydrogenase 2
B7017_1842, 6115-7062 (-): transcription factor, HTH_AraC,HTH_AraC,DBD-SUPERFAMILY + 0036286,DBD-SUPERFAMILY + 0035607
B7017_1843, 7143-8183 (-): Alcohol dehydrogenase
B7017_1844, 8295-9632 (-): transporter, TC 2.A.1.18.1
B7017_1845, 9853-11001 (+): transcription factor, MarR,DBD-SUPERFAMILY + 0044258
B7017_1846, 11081-11479 (-): signal transduction protein, Glyoxalase
B7017_1847, 11553-12926 (-): transporter, TC 2.A.1.18.2
B7017_1848, 13112-14116 (-): Alcohol dehydrogenase
B7017_1849, 14412-16859 (+): CAZyme, GH13_11
B7017_1850, 16943-17434 (-): 30S ribosomal protein S9

This is starch degradation  locus of Bifidobacterium breve (PUL0347).